Organism: Streptococcus pyogenes serotype M3 (strain SSI-1)

Member: UTP--glucose-1-phosphate uridylyltransferase 1, gene hasC1 (SPs1849), UniProt P0DG71, EC 2.7.7.9
  alpha-D-glucose 1-phosphate + UTP + H(+) = UDP-alpha-D-glucose + diphosphate [RHEA:19889]
Member: UTP--glucose-1-phosphate uridylyltransferase 2, gene hasC2 (SPs0166), UniProt P0DG73, EC 2.7.7.9
  alpha-D-glucose 1-phosphate + UTP + H(+) = UDP-alpha-D-glucose + diphosphate [RHEA:19889]

Pathway: nucleotide-sugar metabolism (carbohydrate metabolism) in Streptococcus pyogenes serotype M3 (strain SSI-1).
